Category: Ca2+ Channel Auxiliary Subunit β Types 1-4 (CCA-β)
Organism: Homo sapiens
Source: TCDB, family

Members (3):
- CACNB2, CACNB3, CACNB4